4'-O-beta-D-Glucosyl-cis-p-coumarate (cpd12896) in ModelSEED biochemistry

formula C15H17O8, charge -1, mass 325.0; SMILES O=C([O-])/C=C\c1ccc(O[C@@H]2O[C@H](CO)[C@@H](O)[C@H](O)[C@H]2O)cc1; InChIKey LJFYQZQUAULRDF-LSSWKVNRSA-M

Synonyms: (2Z)-3-[4-(beta-D-glucopyranosyloxy)phenyl]acrylate; (2Z)-3-[4-(beta-D-glucopyranosyloxy)phenyl]prop-2-enoate; 4'-O-beta-D-glucosyl-cis-4-coumarate

KEGG C06739; MetaCyc 4-O-BETA-D-GLUCOSYL-CIS-P-COUMARATE; ChEBI 47892

Formed in:
- UDP-glucose + cis-p-Coumarate => UDP + H+ + 4'-O-beta-D-Glucosyl-cis-p-coumarate (rxn06897, EC 2.4.1.209)
- cis-p-Coumarate + UDP-GLUCOSE => UDP + H+ + 4'-O-beta-D-Glucosyl-cis-p-coumarate (rxn17562, EC 2.4.1.209)